# SCO4158 regulon

Organism: Streptomyces griseus subsp. griseus NBRC 13350
Source: RegPrecise 3
Regulator type: Transcription factor
Regulation mode: repressor
Size: 5 genes in 3 operons
Method: comparative genomics reconstruction; positions are relative to the first gene's start codon

Regulated operons:
Operon pnp
  Site: CATCTACGCGCGTAGGGA at -40 (score 6.3)
  pnp (SGR_2626): Purine nucleoside phosphorylase (EC 2.4.2.1)
Operon deoC-aldH1-aldH2
  Site: TCGCTACGCGCGTAGATA at -34 (score 6.2)
  deoC (SGR_2629): Deoxyribose-phosphate aldolase (EC 4.1.2.4)
  aldH1 (SGR_2630): Aldehyde dehydrogenase (EC 1.2.1.3)
  aldH2 (SGR_2631): Aldehyde dehydrogenase (EC 1.2.1.3)
Operon guaT
  Site: GGTCTACGCGCGGAGATA at -147 (score 5)
  guaT (SGR_3165): Guanine-hypoxanthine permease

Biological process: Nucleoside utilization
Regulator family: LacI
Regulator locus tag: SGR_3959
Regulog: SCO4158 - Streptomycetaceae
